Purine catabolism in Homo sapiens
Subsystem of Recon3D flux-consistent model, a genome-scale metabolic model of Homo sapiens, version 3.01. It holds 34 reactions and 30 genes.

- H2O + H+ + Adenosine => Ammonium + Inosine in the cytosol. Adenosine Deaminase (EC 3.5.4.4), encoded by ADA. PMID 12381379, 15016824. Added EC- JLR
- Adenosine [cytosol] + Inosine [extracellular space] <=> Inosine [cytosol] + Adenosine [extracellular space]. Facilitated Diffusion, no gene assigned. PMID 1550832, 8438778.
- H+ + H2O + Adenosine => Ammonium + Inosine in the extracellular space. Adenosine Deaminase, Extracellular (EC 3.5.4.4), encoded by ADA. PMID 12381379, 15016824. adenosine deaminase has been found on cell surface in human (Gonzales-Gronow et al, JBC, 2004,279,20993-20998). IT
- Orthophosphate + Inosine <=> Hypoxanthine + Alpha-D-Ribose 1-Phosphate in the cytosol. Purine-Nucleoside Phosphorylase (Inosine) (EC 2.4.2.1, 2.4.2.15), encoded by PNP. PMID 14706628, 6087295, 9305963. Specificity not completely determined. Can also catalyse ribosyltransferase reactions of the type catalysed by EC 2.4.2.5, nucleoside ribosyltransferase
- Orthophosphate + Deoxyinosine <=> 2-Deoxy-D-Ribose 1-Phosphate + Hypoxanthine in the cytosol. Purine-Nucleoside Phosphorylase (Deoxyinosine) (EC 2.4.2.1, 2.4.2.4), encoded by PNP. PMID 14706628, 6087295, 9305963. Specificity not completely determined. Can also catalyse ribosyltransferase reactions of the type catalysed by EC 2.4.2.5, nucleoside ribosyltransferase
- Orthophosphate + 2-Deoxyadenosine <=> 2-Deoxy-D-Ribose 1-Phosphate + Adenine in the cytosol. Purine-Nucleoside Phosphorylase (Deoxyadenosine) (EC 2.4.2.1), encoded by PNP. PMID 6087295, 9305963. Specificity not completely determined. Can also catalyse ribosyltransferase reactions of the type catalysed by EC 2.4.2.5, nucleoside ribosyltransferase
- Orthophosphate + Deoxyguanosine <=> 2-Deoxy-D-Ribose 1-Phosphate + Guanine in the cytosol. Purine-Nucleoside Phosphorylase (Deoxyguanosine) (EC 2.4.2.1, 2.4.2.4), encoded by PNP. PMID 6087295, 9305963. Specificity not completely determined. Can also catalyse ribosyltransferase reactions of the type catalysed by EC 2.4.2.5, nucleoside ribosyltransferase
- H2O + H+ + Guanine => Ammonium + Xanthine in the cytosol. Guanine Deaminase (EC 3.5.4.3), encoded by GDA. PMID 10075721.
- H2O + NAD+ + Xanthine => H+ + NADH + Urate in the cytosol. Xanthine:NAD+ Oxidoreductase (EC 1.17.1.4), encoded by XDH. PMID 11246119, 12632927.
- Hydrogen Peroxide + Urate <=> 2 H+ + Urea + Alloxan in the cytosol. Peroxidase (EC 1.11.1.7), encoded by TPO or PRDX6. PMID 10600166.
- H2O + Urate Radical <=> Urate + Hydroxide Ion in the cytosol. HMR 6607 (EC 2.7.4.14), no gene assigned.
- H2O + Oxygen + Urate <=> Hydrogen Peroxide + 5-Hydroxyisourate in the cytosol. Urate:Oxygen Oxidoreductase (EC 1.7.3.3), no gene assigned. KEGG R02106.
- H2O + 5-Hydroxyisourate <=> CO2 + Allantoin in the cytosol. RE3352C (EC 1.1.1.184), no gene assigned. PMID 11342423, 8248161.
- H2O + Oxygen + Xanthine => Hydrogen Peroxide + Urate in the cytosol. Xanthine:Oxygen Oxidoreductase (EC 1.17.3.2), encoded by XDH. PMID 16087479, 1643670, 16756494, 18600557, 8343533.
- Orthophosphate + Guanosine <=> Guanine + Alpha-D-Ribose 1-Phosphate in the cytosol. Purine-Nucleoside Phosphorylase (Guanosine) (EC 2.4.2.1, 2.4.2.15), encoded by PNP. PMID 6087295, 9305963. Specificity not completely determined. Can also catalyse ribosyltransferase reactions of the type catalysed by EC 2.4.2.5, nucleoside ribosyltransferase
- H2O + H+ + Adenine => Ammonium + Hypoxanthine in the cytosol. HMR_9797, no gene assigned.
- H2O + AMP => Orthophosphate + Adenosine in the lysosome. 5'-Nucleotidase (AMP), Lysosomal (EC 3.1.3.5), encoded by ACP2 or ACP3 or ACP6 or ACP5. Wide specificity for 5'-nucleotides Also see EC 3.1.3.31 IT
- H2O + Guanosine-5'-Monophosphate => Orthophosphate + Guanosine in the lysosome. 5'-Nucleotidase (GMP), Lysosomal (EC 3.1.3.5), encoded by ACP2 or ACP3 or ACP6 or ACP5. Wide specificity for 5'-nucleotides Also see EC 3.1.3.31 IT
- Oxygen + H2O + Hypoxanthine => Hydrogen Peroxide + Xanthine in the peroxisome. Xanthine Oxidase (EC 1.17.3.2), encoded by XDH. PMID 18538891, 18538892. IT EC 1.17.3.2. Thought to have a role in conversion of purine to allantoin which may not be relevant in humans
- NAD+ + H2O + Xanthine => H+ + NADH + Urate in the peroxisome. Xanthine Dehydrogenase, Peroxisomal (EC 1.17.1.4), encoded by XDH. PMID 12637268, 8670112. Acts on a variety of purines and aldehydes. The animal enzyme can be interconverted to EC 1.1.3.22 xanthine oxidase (the oxidase form). IT
- Oxygen + H2O + Xanthine => Hydrogen Peroxide + Urate in the peroxisome. Xanthine Oxidase, Peroxisomal (EC 1.17.3.2), encoded by XDH. PMID 12637268, 8670112. IT (1.17.3.2)
- H2O + Diphosphate => H+ + 2 Orthophosphate in the peroxisome. Pyrophosphate Phosphohydrolase (EC 3.6.1.1), encoded by LHPP or PPA2 or PPA1. PMID 10542310, 16300924. IT - fixed proton
- H2O + ADP => H+ + Orthophosphate + AMP in the cytosol. ATP Pyrophosphohydrolase (EC 3.6.1.5), encoded by ENTPD1 or ENTPD3 or ENTPD8. PMID 11278936.
- H2O + AMP => Orthophosphate + Adenosine in the mitochondrion. Adenosine 5-Monophosphate Phosphohydrolase (EC 3.1.3.5), encoded by NT5C2 or NT5C1A or NT5C3A or NT5C or NT5E or NT5C1B or NT5M or NT5C1B-RDH14. PMID 1550832.
- AMP + Diphosphate <=> Adenine + 5-Phospho-Alpha-D-Ribose 1-Diphosphate in the extracellular space. AMP:Pyrophosphate Phosphoribosyltransferase (EC 2.4.2.7), encoded by HPRT1 and APRT. PMID 6778226, 692402.
- H2O + GTP => H+ + Diphosphate + Guanosine-5'-Monophosphate in the cytosol. Guanosine 5-Triphosphate Pyrophosphohydrolase (EC 3.6.1.19), encoded by ITPA. PMID 11278832, 4310599.
- Ammonium + NADP+ + Inosine-5'-Monophosphate <=> 2 H+ + NADPH + Guanosine-5'-Monophosphate in the cytosol. NADH:Guanosine-5-Phosphate Oxidoreductase (Deaminating) (EC 1.7.1.7), encoded by GMPR2 or GMPR. PMID 12009299, 12669231.
- H2O + Iinosine-5'-Triphosphate <=> H+ + Orthophosphate + Inosine-5'-Diphosphate in the extracellular space. ITP Diphosphohydrolase (EC 3.6.1.5), encoded by ENTPD1 or ENTPD3 or ENTPD8. PMID 15652174, 16752921, 17095758.
- ATP [cytosol] + AMP [peroxisome] <=> AMP [cytosol] + ATP [peroxisome]. Mitochondrial Carrier (Mc) Tcdb:2.A.29.20.1, encoded by SLC25A17. PMID 14598172, 18406340, 9759482.
- ATP [cytosol] + Orthophosphate [mitochondrion] => Orthophosphate [cytosol] + ATP [mitochondrion]. Facilitated Diffusion, no gene assigned. PMID 8132483.
- ATP [cytosol] + ADP [lysosome] => ADP [cytosol] + ATP [lysosome]. Postulated Transport Reaction, no gene assigned. PMID 1459, 14598172, 18406340, 8132483.
- ADP [cytosol] + ATP [peroxisome] <=> ATP [cytosol] + ADP [peroxisome]. Utilized Transport, no gene assigned. PMID 1459, 14598172, 18406340, 8132483.
- L-Ascorbate + Urate Radical => Urate + Monodehydroascorbate in the cytosol. RE2605C (EC 3.4.15.1), no gene assigned. PMID 8325534.
- H2O + Inosine-5'-Monophosphate => Orthophosphate + Inosine in the cytosol. 5'-Nucleotidase (IMP) (EC 3.1.3.5), encoded by NT5C2 or NT5C1B or NT5C1B or NT5C1A or NT5C3A or NT5E. PMID 11133996. Wide specificity for 5'-nucleotides Also see EC 3.1.3.31